Reaction: O2 + 2 Propyl-1-nitronate <-> 2 Propanal + 2 Nitrite (SABIO-RK)
MetaNetX Reaction: MNXR133909

Neurospora crassa: nitronate monooxygenase (EC 1.13.12.16), ncd-2 (Q01284). Source: Involvement of a flavosemiquinone in the enzymatic oxidation of nitroalkanes catalyzed by 2-nitropropane dioxygenase (PMID 15582992).
  O2 + Propyl-1-nitronate => Propanal + Nitrite
  Propyl-1-nitronate + O2 => Propanal + Nitrite
  Propyl-1-nitronate + O2 => Propanal + Nitrite; rate law Michaelis-Menten; recombinant; pH 8, 30 °C; Km(Propyl-1-nitronate) 0.0055 ± 0.0004 M, kcat 60 ± 1 s^-1, kcat/Km(Propyl-1-nitronate) 1.14e+04 ± 500 M^-1 s^-1